Ado-Trastuzumab Emtansine
Homo sapiens, Comparative Toxicogenomics Database, MeSH D000080044

Ado-Trastuzumab Emtansine results in decreased activity of protein:
- MAPK1, MAPK3 (PMID 25221644)

Ado-Trastuzumab Emtansine binds to protein:
- ERBB2 (PMID 24035823)

Interactions in context:
- Ado-Trastuzumab Emtansine results in decreased phosphorylation of and results in decreased activity of AKT1 protein (PMID 20730488)
- Ado-Trastuzumab Emtansine binds to and affects the localization of ERBB2 protein (PMID 20730488)

Effects on cell and tissue processes:
- Ado-Trastuzumab Emtansine results in decreased cell population proliferation, in Breast, Cell Line, Tumor (PMID 25221644)
- Ado-Trastuzumab Emtansine results in increased negative regulation of mitotic cell cycle, in Breast, Cell Line, Tumor (PMID 25221644)
- [palbociclib co-treated with Ado-Trastuzumab Emtansine] results in increased negative regulation of mitotic cell cycle, in Breast, Cell Line, Tumor (PMID 25221644)
